Target: AGAP4
Organism: Homo sapiens
Identifier: Q96P64
Protein name: Arf-GAP with GTPase, ANK repeat and PH domain-containing protein 4

Regulation collected from pathway and interaction resources:
E2F4 (Transcription factor E2F4) regulates transcription of AGAP4 [HTRIdb; PMID 17531812]
FOXP3 (Forkhead box protein P3) regulates transcription of AGAP4 [HTRIdb; PMID 20554955]

Intercellular roles and location: intracellular